MNXR162745: Transport of Sphingomyelin (D18:1/20:1), Active

Reaction: H(+) (MNXM1) [side 1] + ADP (MNXM40333) [side 1] + Sm (D18:1/20:1), Sphingomyelin (MNXM744894) [side 2] + phosphate (MNXM9) [side 1] = ATP (MNXM3) [side 1] + Sm (D18:1/20:1), Sphingomyelin (MNXM744894) [side 1] + H2O (WATER) [side 1]
Mass and charge balanced. Transport between compartments.

The same reaction in each source database:
- BiGG SPHMYLN181201_hs_ATPt (Transport of Sphingomyelin (D18:1/20:1), Active): ADP C10H12N5O10P2 [cytosol] + H+ [cytosol] + Phosphate [cytosol] + Sm (D18:1/20:1), Sphingomyelin [extracellular] = ATP C10H12N5O13P3 [cytosol] + H2O H2O [cytosol] + Sm (D18:1/20:1), Sphingomyelin [cytosol]
